MNXR133157: gamma-glutamyltransferase

Reaction: L-alpha-Methyl-gamma-glutamyl-L-alpha-aminobutyrate (MNXM163834) + H2O (WATER) = L-alpha-Methyl glutamate (MNXM164865) + (2S)-2-aminobutanoate (MNXM17054)
Mass and charge balanced.
Compounds:
- L-alpha-Methyl-gamma-glutamyl-L-alpha-aminobutyrate (MNXM163834; sabiorkM:21106), C10H18N2O5, charge 0, SMILES CC(CC(=O)O)[C@H](N)C(=O)CC[C@@H](N)C(=O)O
- H2O (WATER; mnx:WATER), H2O, charge 0, SMILES [H]O[H]
- L-alpha-Methyl glutamate (MNXM164865; sabiorkM:21105), C6H11NO4, charge 0, SMILES C[C@@](N)(CCC(=O)O)C(=O)O
- (2S)-2-aminobutanoate (MNXM17054; chebi:74359), C4H9NO2, charge 0, SMILES CC[C@H]([NH3+])C(=O)[O-]
EC numbers: 2.3.2.2 (gamma-glutamyltransferase)

The same reaction in each source database:
- SABIO-RK 7059: H2O + L-alpha-Methyl-gamma-glutamyl-L-alpha-aminobutyrate = L-alpha-Aminobutyrate + L-alpha-Methyl glutamate
